1,3-Dihydroxy-N-methylacridone <=> Melicopicine
KEGG reaction R08470

[Equation]
1,3-Dihydroxy-N-methylacridone <=> Melicopicine

[Compounds]
  Melicopicine (C10722, C18H19NO5)
  1,3-Dihydroxy-N-methylacridone (C12093, C14H11NO3)

[Substrate-product pairs]
  Melicopicine / 1,3-Dihydroxy-N-methylacridone (RC02254)

[Pathways]
  Biosynthesis of various alkaloids (map00996)
  Biosynthesis of secondary metabolites (map01110)

[Comment]
  multi-step reaction (hydroxylation x2, methyltransfer x4)
  incomplete reaction
